Glutathione biosynthesis

Organism: Oryza sativa
Source: Plant Reactome R-OSA-1119483

Part of: Cofactor biosyntheses

glutathione biosynthesis
Developed by Gramene.org

Steps in order:

1. Glutamate--cysteine ligase
L-glutamate and L-cysteine are combined by enzymatic activity of glutamate--cysteine ligase to create L-gamma-glutamylcysteine.
Equation: L-Cys + L-Glu + ATP -> gGluCys + Pi + ADP
Compartment: cytosol
Catalysed by: Glutamate--cysteine ligase., glutamate-cysteine ligase activity (EC 6.3.2.2)
Where:
  L-Cys = L-cysteine zwitterion
  L-Glu = L-glutamate(1-)
  gGluCys = L-gamma-glutamyl-L-cysteinate(1-)
  Glutamate--cysteine ligase. = any of glutamate--cysteine ligase (LOC_OS05G03820.1) (GSH1-1), glutamate--cysteine ligase (LOC_OS07G27790.1) (GSH1-2)
Follows, from another pathway: 5-oxoprolinase (ATP-hydrolysing) (in Gamma-glutamyl cycle)
Leads to: step 2

2. glutathione synthetase
L-gamma-glutamylcysteine is converted into glutathione by enzymatic activity of glutathione synthetase.
Equation: gGluCys + ATP + Gly -> GSH + Pi + ADP
Compartment: cytosol
Catalysed by: Glutathione synthase., glutathione synthase activity (EC 6.3.2.3)
Where:
  Gly = glycine zwitterion
  GSH = glutathionate(1-)
  Glutathione synthase. = any of glutathione synthetase (LOC_OS12G34380.1), glutathione synthetase (LOC_OS11G42350.1) (Os11g0642800), glutathione synthetase (LOC_OS12G16200.1)
Leads on, in another pathway, to: a 5-L-glutamyl-L-amino acid+Cys-Gly->a standard alpha amino acid+glutathione (in Gamma-glutamyl cycle)

Participating genes (5): GSH1-1, GSH1-2, LOC_OS12G16200, LOC_OS12G34380, Os11g0642800